Type: protein
Organism: Homo sapiens

Targets:
1. [this protein] up-regulates AMPK (complex) by phosphorylation. PMID 15980064
2. [this protein] up-regulates the activity of CAMK1 by phosphorylation at Thr177. PMID 7641687
3. [this protein] up-regulates the activity of CAMK4 by phosphorylation at Thr200. PMID 7615569
4. [this protein] up-regulates [this protein] by phosphorylation at Thr483. PMID 22778263
5. [this protein] up-regulates PRKAA1 by phosphorylation at Thr183. PMID 21918180
6. [this protein] up-regulates PRKAA2 by phosphorylation at Thr172; target in AMPK. PMID 15980064, PMID 19958286

Regulator: CAMKK2
Identifier: Q96RR4
Protein name: Calcium/calmodulin-dependent protein kinase kinase 2